CellML model, repository ModelEngineering/ExplorerSB: Na+ Channel Mutation That Causes Both Brugada and Long-QT Syndrome Phenotypes: A Simulation Study of Mechanism

Publication: PMID 11889015

This CellML model represents the INa1795insD M cell. For more details on the curation status of this model please see this separate notes document.
ABSTRACT: BACKGROUND: Complex physiological interactions determine the functional consequences of gene abnormalities and make mechanistic interpretation of phenotypes extremely difficult. A recent example is a single mutation in the C terminus of the cardiac Na(+) channel, 1795insD. The mutation causes two distinct clinical syndromes, long QT (LQT) and Brugada, leading to life-threatening cardiac arrhythmias. Coexistence of these syndromes is seemingly paradoxical; LQT is associated with enhanced Na(+) channel function, and Brugada with reduced function. METHODS AND RESULTS: Using a computational approach, we demonstrate that the 1795insD mutation exerts variable effects depending on the myocardial substrate. We develop Markov models of the wild-type and 1795insD cardiac Na(+) channels. By incorporating the models into a virtual transgenic cell, we elucidate the mechanism by which 1795insD differentially disrupts cellular electrical behavior in epicardial and midmyocardial cell types. We provide a cellular mechanistic basis for the ECG abnormalities observed in patients carrying the 1795insD gene mutation. CONCLUSIONS: We demonstrate that the 1795insD mutation can cause both LQT and Brugada syndromes through interaction with the heterogeneous myocardium in a rate-dependent manner. The results highlight the complexity and multiplicity of genotype-phenotype relationships, and the usefulness of computational approaches in establishing a mechanistic link between genetic defects and functional abnormalities.
The original paper reference is cited below:
Na+ Channel Mutation That Causes Both Brugada and Long-QT Syndrome Phenotypes: A Simulation Study of Mechanism, Colleen E. Clancy and Yoram Rudy, 2002, Circulation , 105, 1208-1213. PubMed ID: 11889015

Component membrane
  values: V = -88.998 millivolt, R = 8314 joule per kilomole kelvin, T = 310 kelvin, F = 96485 coulomb per mole, Cm = 0.001 microF, stim_start = 3 second, stim_end = 9 second, stim_period = 1, stim_duration = 0.002 second, stim_amplitude = -50 microA per microF
  I_st = {stim_amplitude if time >= stim_start and time <= stim_end and time - stim_start - floor((time - stim_start) / stim_period) * stim_period <= stim_duration; otherwise 0}
  d(V)/dtime = (-1) / Cm * (i_Na + i_Ca_L + i_Ca_T + i_Kr + i_Ks + i_K_Na + i_K_ATP + i_to + i_K1 + i_Kp + i_NaCa + i_p_Ca + i_Na_b + i_Ca_b + i_NaK + i_ns_Ca + I_st)
  dVdt = (-1) / Cm * (i_Na + i_Ca_L + i_Ca_T + i_Kr + i_Ks + i_K_Na + i_K_ATP + i_to + i_K1 + i_Kp + i_NaCa + i_p_Ca + i_Na_b + i_Ca_b + i_NaK + i_ns_Ca + I_st)
Component fast_sodium_current
  values: g_Na = 23.5 milliS per microF
  i_Na = g_Na * P_O_Na * (V - E_Na)
  E_Na = R * T / F * ln(Nao / Nai)
Component Na_channel_states
  values: P_LO = 4.37e-17, P_UO = 4.15e-13, P_LC1 = 5.68e-14, P_LC2 = 1.2e-11, P_LC3 = 9.535e-10, P_UIF = 2.25e-10, P_UC1 = 5.399e-10, P_UC2 = 1.14e-07, P_UC3 = 9.06e-06, P_UIC3 = 3.778e-06, P_UIC2 = 4.758e-08, P_UIM1 = 6.49e-11, P_UIM2 = 1.075e-12
  P_O_Na = P_LO + P_UO
  d(P_LC3)/dtime = (-(0.95 + alpha_11)) * P_LC3 + 0.0001 * P_UC3 + beta_11 * P_LC2
  d(P_LC2)/dtime = (-(beta_11 + 0.95 + alpha_12)) * P_LC2 + alpha_11 * P_LC3 + beta_12 * P_LC1 + 0.0001 * P_UC2
  d(P_LC1)/dtime = (-(beta_12 + alpha_13 + 0.95)) * P_LC1 + alpha_12 * P_LC2 + beta_13 * P_LO + 0.0001 * P_UC1
  d(P_LO)/dtime = (-(0.95 + beta_13)) * P_LO + 0.0001 * P_UO + alpha_13 * P_LC1
  d(P_UIF)/dtime = (-(beta_2 + alpha_3 + alpha_4 + beta_12)) * P_UIF + beta_3 * P_UC1 + beta_4 * P_UIM1 + alpha_2 * P_UO + alpha_12 * P_UIC2
  d(P_UIC3)/dtime = (-(alpha_3 + alpha_11)) * P_UIC3 + beta_3 * P_UC3 + beta_11 * P_UIC2
  d(P_UIC2)/dtime = (-(alpha_3 + alpha_12 + beta_11)) * P_UIC2 + beta_3 * P_UC2 + beta_12 * P_UIF + alpha_11 * P_UIC3
  d(P_UIM1)/dtime = (-(alpha_5 + beta_4)) * P_UIM1 + beta_5 * P_UIM2 + alpha_4 * P_UIF
  d(P_UIM2)/dtime = alpha_5 * P_UIM1 - beta_5 * P_UIM2
  d(P_UC3)/dtime = (-(beta_3 + alpha_11 + 0.0001)) * P_UC3 + alpha_3 * P_UIC3 + beta_11 * P_UC2 + 0.95 * P_LC3
  d(P_UC2)/dtime = (-(beta_11 + beta_3 + alpha_12 + 0.0001)) * P_UC2 + alpha_11 * P_UC3 + beta_12 * P_UC1 + alpha_3 * P_UIC2 + 0.95 * P_LC2
  d(P_UC1)/dtime = (-(beta_12 + alpha_13 + beta_3 + 0.0001)) * P_UC1 + alpha_12 * P_UC2 + beta_13 * P_UO + alpha_3 * P_UIF + 0.95 * P_LC1
  d(P_UO)/dtime = (-(alpha_2 + beta_13 + 0.0001)) * P_UO + beta_2 * P_UIF + alpha_13 * P_UC1 + 0.95 * P_LO
  alpha_11 = 3802 / (0.1027 * exp((-V) / 17) + 0.2 * exp((-V) / 150))
  alpha_12 = 3802 / (0.1027 * exp((-V) / 15) + 0.23 * exp((-V) / 150))
  alpha_13 = 3802 / (0.1027 * exp((-V) / 12) + 0.25 * exp((-V) / 150))
  beta_11 = 191.7 * exp((-V) / 20.3)
  beta_12 = 200 * exp((-(V - 5)) / 20.3)
  beta_13 = 220 * exp((-(V - 10)) / 20.3)
  alpha_2 = 9178 * exp(V / 29.68)
  beta_2 = alpha_13 * alpha_2 * alpha_3 / (beta_13 * beta_3)
  alpha_3 = 0.00037933 * exp((-V) / 7.7) / 2.5
  beta_3 = 8.4 + 0.02 * V
  alpha_4 = alpha_2 / 100
  beta_4 = alpha_3
  alpha_5 = alpha_2 / 35000
  beta_5 = alpha_3 / 20
Component L_type_Ca_channel
  values: gamma_Nai = 0.75, gamma_Nao = 0.75, gamma_Ki = 0.75, gamma_Ko = 0.75, P_Ca = 0.00054 cm per second, P_Na = 6.75e-07 cm per second, P_K = 1.93e-07 cm per second, gamma_Cai = 1, gamma_Cao = 0.341
  I_CaCa = P_Ca * 2^2 * V * F^2 / (R * T) * (gamma_Cai * Cai * exp(2 * V * F / (R * T)) - gamma_Cao * Cao) / (exp(2 * V * F / (R * T)) - 1)
  I_CaNa = P_Na * 1^2 * V * F^2 / (R * T) * (gamma_Nai * Nai * exp(1 * V * F / (R * T)) - gamma_Nao * Nao) / (exp(1 * V * F / (R * T)) - 1)
  I_CaK = P_K * 1^2 * V * F^2 / (R * T) * (gamma_Ki * Ki * exp(1 * V * F / (R * T)) - gamma_Ko * Ko) / (exp(1 * V * F / (R * T)) - 1)
  i_CaCa = d * f * f_Ca * I_CaCa
  i_CaNa = d * f * f_Ca * I_CaNa
  i_CaK = d * f * f_Ca * I_CaK
  i_Ca_L = i_CaCa + i_CaK + i_CaNa
Component L_type_Ca_channel_d_gate
  values: d = 3.176e-06
  E0_d = V + 10
  d_infinity = 1 / (1 + exp((-E0_d) / 6.24))
  tau_d = {0.001 / (0.035 * 6.24) if abs(E0_d) < 1e-05; otherwise 0.001 * d_infinity * (1 - exp((-E0_d) / 6.24)) / (0.035 * E0_d)}
  alpha_d = d_infinity / tau_d
  beta_d = (1 - d_infinity) / tau_d
  d(d)/dtime = alpha_d * (1 - d) - beta_d * d
Component L_type_Ca_channel_f_gate
  values: f = 0.99977
  f_infinity = 1 / (1 + exp((V + 32) / 8)) + 0.6 / (1 + exp((50 - V) / 20))
  tau_f = 0.001 / (0.0197 * exp(-(0.0337 * (V + 10))^2) + 0.02)
  alpha_f = f_infinity / tau_f
  beta_f = (1 - f_infinity) / tau_f
  d(f)/dtime = alpha_f * (1 - f) - beta_f * f
Component L_type_Ca_channel_f_Ca_gate
  values: Km_Ca = 0.0006 millimolar
  f_Ca = 1 / (1 + Cai / Km_Ca)
Component T_type_Ca_channel
  values: g_CaT = 0.05 milliS per microF
  i_Ca_T = g_CaT * b * b * g * (V - E_Ca)
Component T_type_Ca_channel_b_gate
  values: b = 0.00096
  b_inf = 1 / (1 + exp((-(V + 14)) / 10.8))
  tau_b = 0.0037 + 0.0061 / (1 + exp((V + 25) / 4.5))
  d(b)/dtime = (b_inf - b) / tau_b
Component T_type_Ca_channel_g_gate
  values: g = 0.9944
  g_inf = 1 / (1 + exp((V + 60) / 5.6))
  tau_g = {(-0.000875) * V + 0.012 if V <= 0; otherwise 0.012}
  d(g)/dtime = (g_inf - g) / tau_g
Component rapid_delayed_rectifier_potassium_current
  i_Kr = g_Kr * P_O * (V - E_Kr)
  g_Kr = 0.0135 * Ko^0.59
  E_Kr = R * T / F * ln(Ko / Ki)
Component Kr_channel_states
  values: P_O = 1.064e-10, P_C1 = 3.341e-08, P_C2 = 1.6567e-08, P_C3 = 4.95e-06, P_I = 3.2457e-11, alpha_in = 2172 per second, beta_in = 1077 per second
  d(P_C3)/dtime = beta * P_C2 - alpha * P_C3
  d(P_C2)/dtime = (-(beta + alpha_in)) * P_C2 + alpha * P_C3 + beta_in * P_C1
  d(P_C1)/dtime = (-(beta_in + alpha_alpha + alpha_alpha)) * P_C1 + alpha_in * P_C2 + beta_beta * P_O + mu * P_I
  d(P_O)/dtime = (-(beta_beta + beta_i)) * P_O + alpha_alpha * P_C1 + alpha_i * P_I
  d(P_I)/dtime = (-(mu + alpha_i)) * P_I + alpha_alpha * P_C1 + beta_i * P_O
  alpha = 55.5 * exp(0.0554715 * (V - 12))
  beta = 2.357 * exp((-0.036588) * V)
  alpha_alpha = 65.5 * exp(0.0554715 * (V - 36))
  beta_beta = 2.9357 * exp((-0.02158) * V)
  alpha_i = 439 * exp((-0.02352) * (V + 25)) * 4.5 / Ko
  beta_i = 656 * exp(0.000942 * V) * 4.5^0.3 / Ko^0.3
  mu = alpha_i * beta_beta * alpha_alpha / (alpha_alpha * beta_i)
Component slow_delayed_rectifier_potassium_current
  values: PNaK = 0.01833
  E_Ks = R * T / F * ln((Ko + PNaK * Nao) / (Ki + PNaK * Nai))
  g_Ks = 0.866 * 0.433 * (1 + 0.6 / (1 + (3.8e-05 / Cai)^1.4))
  i_Ks = g_Ks * xs1 * xs2 * (V - E_Ks)
Component slow_delayed_rectifier_potassium_current_xs1_gate
  values: xs1 = 0.004412
  xs1_infinity = 1 / (1 + exp((-(V - 1.5)) / 16.7))
  tau_xs1 = 0.001 / (7.19e-05 * (V + 30) / (1 - exp((-0.148) * (V + 30))) + 0.000131 * (V + 30) / (exp(0.0687 * (V + 30)) - 1))
  d(xs1)/dtime = (xs1_infinity - xs1) / tau_xs1
Component slow_delayed_rectifier_potassium_current_xs2_gate
  values: xs2 = 0.004413
  xs2_infinity = 1 / (1 + exp((-(V - 1.5)) / 16.7))
  tau_xs2 = 4 * 0.001 / (7.19e-05 * (V + 30) / (1 - exp((-0.148) * (V + 30))) + 0.000131 * (V + 30) / (exp(0.0687 * (V + 30)) - 1))
  d(xs2)/dtime = (xs2_infinity - xs2) / tau_xs2
Component time_independent_potassium_current
  g_K1 = 0.75 * sqrt(Ko / 5.4)
  E_K = R * T / F * ln(Ko / Ki)
  i_K1 = g_K1 * K1_infinity * (V - E_K)
Component time_independent_potassium_current_K1_gate
  alpha_K1 = 1020 / (1 + exp(0.2385 * (V - E_K - 59.215)))
  beta_K1 = 1000 * (0.49124 * exp(0.08032 * (V - E_K + 5.476)) + exp(0.06175 * (V - E_K - 594.31))) / (1 + exp((-0.5143) * (V - E_K + 4.753)))
  K1_infinity = alpha_K1 / (alpha_K1 + beta_K1)
Component plateau_potassium_current
  values: g_Kp = 0.00552 milliS per microF
  Kp = 1 / (1 + exp((7.488 - V) / 5.98))
  i_Kp = g_Kp * Kp * (V - E_K)
Component sodium_activated_potassium_current
  values: nKNa = 2.8, kdKNa = 66 millimolar
  g_K_Na = 0 * 0.12848
  pona = 0.85 / (1 + (kdKNa / Nai)^nKNa)
  pov = 0.8 - 0.65 / (1 + exp((V + 125) / 15))
  i_K_Na = g_K_Na * pona * pov * (V - E_K)
Component ATP_sensitive_potassium_current
  values: i_K_ATP_on = 1, nATP = 0.24, nicholsarea = 5e-05, ATPi = 3 millimolar, hATP = 2, kATP = 0.00025 millimolar
  g_K_ATP = i_K_ATP_on * 0.000193 / nicholsarea
  pATP = 1 / (1 + (ATPi / kATP)^hATP)
  GKbaraATP = g_K_ATP * pATP * (Ko / 4)^nATP
  i_K_ATP = GKbaraATP * (V - E_K)
Component transient_outward_current
  g_to = 0.5
  rvdv = exp(V / 100)
  i_to = g_to * zdv^3 * ydv * rvdv * (V - E_K)
Component transient_outward_current_zdv_gate
  values: zdv = 0.01152
  alpha_zdv = 10000 * exp((V - 40) / 25) / (1 + exp((V - 40) / 25))
  beta_zdv = 10000 * exp((-(V + 90)) / 25) / (1 + exp((-(V + 90)) / 25))
  tau_zdv = 1 / (alpha_zdv + beta_zdv)
  zdv_ss = alpha_zdv / (alpha_zdv + beta_zdv)
  d(zdv)/dtime = (zdv_ss - zdv) / tau_zdv
Component transient_outward_current_ydv_gate
  values: ydv = 0.99998
  alpha_ydv = 15 / (1 + exp((V + 60) / 5))
  beta_ydv = 100 * exp((V + 25) / 5) / (1 + exp((V + 25) / 5))
  tau_ydv = 1 / (alpha_ydv + beta_ydv)
  ydv_ss = alpha_ydv / (alpha_ydv + beta_ydv)
  d(ydv)/dtime = (ydv_ss - ydv) / tau_ydv
Component sarcolemmal_calcium_pump
  values: K_mpCa = 0.0005 millimolar, I_pCa = 1.15 microA per microF
  i_p_Ca = I_pCa * Cai / (K_mpCa + Cai)
Component sodium_background_current
  values: g_Nab = 0.004 milliS per microF
  i_Na_b = g_Nab * (V - E_Na)
Component calcium_background_current
  values: g_Cab = 0.003016 milliS per microF
  E_Ca = R * T / (2 * F) * ln(Cao / Cai)
  i_Ca_b = g_Cab * (V - E_Ca)
Component sodium_potassium_pump
  values: I_NaK = 2.25 microA per microF, K_mNai = 10 millimolar, K_mKo = 1.5 millimolar
  sigma = 1 / 7 * (exp(Nao / 67.3) - 1)
  f_NaK = 1 / (1 + 0.1245 * exp((-0.1) * V * F / (R * T)) + 0.0365 * sigma * exp((-V) * F / (R * T)))
  i_NaK = I_NaK * f_NaK * 1 / (1 + (K_mNai / Nai)^2) * Ko / (Ko + K_mKo)
Component non_specific_calcium_activated_current
  values: K_m_ns_Ca = 0.0012 millimolar
  P_ns_Ca = 0 * 1.75e-07
  I_ns_Na = P_ns_Ca * 1^2 * V * F^2 / (R * T) * (gamma_Nai * Nai * exp(1 * V * F / (R * T)) - gamma_Nao * Nao) / (exp(1 * V * F / (R * T)) - 1)
  I_ns_K = P_ns_Ca * 1^2 * V * F^2 / (R * T) * (gamma_Ki * Ki * exp(1 * V * F / (R * T)) - gamma_Ko * Ko) / (exp(1 * V * F / (R * T)) - 1)
  i_ns_Na = I_ns_Na * 1 / (1 + (K_m_ns_Ca / Cai)^3)
  i_ns_K = I_ns_K * 1 / (1 + (K_m_ns_Ca / Cai)^3)
  i_ns_Ca = i_ns_Na + i_ns_K
Component Na_Ca_exchanger
  values: c1 = 0.00025 microA per microF, c2 = 0.0001 millimolar, gamma = 0.15
  i_NaCa = c1 * exp((gamma - 1) * V * F / (R * T)) * (exp(V * F / (R * T)) * Nai^3 * Cao - Nao^3 * Cai) / (1 + c2 * exp((gamma - 1) * V * F / (R * T)) * (exp(V * F / (R * T)) * Nai^3 * Cao + Nao^3 * Cai))
Component calcium_dynamics
  values: G_rel_max = 60000 per second, G_rel_overload = 4000 per second, tau_tr = 0.18 second, K_mrel = 0.0008 millimolar, delta_Ca_ith = 0.00018 millimolar, CSQN_max = 10 millimolar, K_mCSQN = 0.8 millimolar, K_mup = 0.00092 millimolar, I_up = 8.75 millimolar per second, Ca_NSR_max = 15 millimolar, Cai = 0.000114 millimolar, Cao = 1.8 millimolar, Ca_JSR = 1.643 millimolar, Ca_NSR = 1.645 millimolar, K_mTn = 0.0005 millimolar, K_mCMDN = 0.00238 millimolar, Tn_max = 0.07 millimolar, CMDN_max = 0.05 millimolar, APtrack = 0, APtrack2 = 0, APtrack3 = 0, Cainfluxtrack = 0, OVRLDtrack = 0, OVRLDtrack2 = 0, OVRLDtrack3 = 0, CSQNthresh = 0.7 millimolar, Logicthresh = 0.98
  V_JSR = 0.0048 / 0.68 * V_myo
  V_NSR = 0.0552 / 0.68 * V_myo
  d(APtrack)/dtime = {100000 * (1 - APtrack) - 500 * APtrack if dVdt > 150000; otherwise (-500) * APtrack}
  d(APtrack2)/dtime = {100000 * (1 - APtrack2) - 500 * APtrack2 if APtrack < 0.2 and APtrack > 0.18; otherwise (-500) * APtrack2}
  d(APtrack3)/dtime = {100000 * (1 - APtrack3) - 500 * APtrack3 if APtrack < 0.2 and APtrack > 0.18; otherwise (-10) * APtrack3}
  d(Cainfluxtrack)/dtime = {(-A_cap) * (i_CaCa + i_Ca_T - i_NaCa + i_p_Ca + i_Ca_b) / (2 * V_myo * F) if APtrack > 0.2; 0 if APtrack2 > 0.01 and APtrack <= 0.2; otherwise (-500) * Cainfluxtrack}
  d(OVRLDtrack)/dtime = {50000 * (1 - OVRLDtrack) if 1 / (1 + K_mCSQN / Ca_NSR) > CSQNthresh and OVRLDtrack3 < 0.37 and APtrack3 < 0.37; otherwise (-500) * OVRLDtrack}
  d(OVRLDtrack2)/dtime = {50000 * (1 - OVRLDtrack2) if OVRLDtrack > Logicthresh and OVRLDtrack2 < Logicthresh; otherwise (-500) * OVRLDtrack2}
  d(OVRLDtrack3)/dtime = {50000 * (1 - OVRLDtrack3) if OVRLDtrack > Logicthresh and OVRLDtrack3 < Logicthresh; otherwise (-10) * OVRLDtrack3}
  G_rel = {G_rel_max * (Cainfluxtrack - delta_Ca_ith) / (K_mrel + Cainfluxtrack - delta_Ca_ith) * (1 - APtrack2) * APtrack2 if Cainfluxtrack > delta_Ca_ith; G_rel_overload * (1 - OVRLDtrack2) * OVRLDtrack2 if Cainfluxtrack <= delta_Ca_ith and OVRLDtrack2 > 0; otherwise 0}
  i_rel = G_rel * (Ca_JSR - Cai)
  i_up = I_up * Cai / (Cai + K_mup)
  K_leak = I_up / Ca_NSR_max
  i_leak = K_leak * Ca_NSR
  i_tr = (Ca_NSR - Ca_JSR) / tau_tr
  d(Ca_JSR)/dtime = 1 / (1 + CSQN_max * K_mCSQN / (K_mCSQN + Ca_JSR)^2) * (i_tr - i_rel)
  d(Ca_NSR)/dtime = (-i_tr) * V_JSR / V_NSR - i_leak + i_up
  d(Cai)/dtime = 1 / (1 + CMDN_max * K_mCMDN / (K_mCMDN + Cai)^2 + Tn_max * K_mTn / (K_mTn + Cai)^2) * ((-A_cap) * (i_CaCa + i_Ca_T - 2 * i_NaCa + i_p_Ca + i_Ca_b) / (2 * V_myo * F) + i_rel * V_JSR / V_myo + (i_leak - i_up) * V_NSR / V_myo)
Component ionic_concentrations
  values: Nai = 11.54 millimolar, Nao = 132 millimolar, Ki = 140.28 millimolar, Ko = 4.5 millimolar, A_cap = 1.434e-07 mm2, preplength = 0.001 mm, radius = 0.00011 mm
  volume = pi * preplength * radius^2
  V_myo = 0.68 * volume
  d(Nai)/dtime = (-(i_Na + i_CaNa + i_Na_b + i_ns_Na + i_NaCa * 3 + i_NaK * 3)) * A_cap / (V_myo * F)
  d(Ki)/dtime = (-(i_CaK + i_Kr + i_Ks + i_K1 + i_Kp + i_K_Na + i_K_ATP + i_to + i_ns_K + (-i_NaK) * 2)) * A_cap / (V_myo * F)